# 3-phosphoshikimate 1-carboxyvinyltransferase (aroA, b0908, UniProt P0A6D3); also called 5-enolpyruvylshikimate-3-phosphate synthase, EPSP synthase, EPSPS

Organism: Escherichia coli K-12 MG1655
EC: 2.5.1.19
Location: Cytoplasm (Probable)
General function: Involved in transferase activity, transferring alkyl or aryl (other than methyl) groups
Specific function: Phosphoenolpyruvate + 3-phosphoshikimate = phosphate + 5-O-(1-carboxyvinyl)-3-phosphoshikimate

## Pathways
Metabolic pathways (eco01100); Phenylalanine, tyrosine and tryptophan biosynthesis (ec00400)

## Metabolites
5-enolpyruvyl-shikimate 3-phosphate; 5-O-(1-Carboxyvinyl)-3-phosphoshikimate; Inorganic phosphate; Phosphate; Phosphoenolpyruvic acid; Shikimate 3-phosphate

## Gene Ontology
Function: 3-phosphoshikimate 1-carboxyvinyltransferase activity; catalytic activity; transferase activity; transferase activity, transferring alkyl or aryl (other than methyl) groups

## References
PMID 9278503, PMID 16738553, PMID 1899181, PMID 8452542, PMID 8905232, PMID 11607190